Organism: Homo sapiens
Type: transporter
Location: Membrane; Single-pass type I membrane protein (Potential)
General function: Involved in multicellular organismal development
Specific function: Necessary for efficient absorption of vitamin B12. May direct the production of trunk mesoderm during development by modulating a bone morphogenetic protein (BMP) signaling pathway in the underlying visceral endoderm

Associated metabolites:
Cyanocobalamin (PMID 16047053); Hydroxocobalamin (PMID 17139284, 17016423, 14585166)

References:
PMID 12975309, PMID 12508121, PMID 14576052, PMID 11279523, PMID 12590260

Protein: Protein amnionless (gene AMN, UniProt Q9BXJ7, HMDBP10725, locus 14q32.3)